secondary-alcohol oxidase
EC 1.1.3.18
Class: Oxidoreductases > Acting on the CH-OH group of donors > With oxygen as acceptor
Systematic name: secondary-alcohol:oxygen oxidoreductase
Also called: polyvinyl alcohol oxidase; secondary alcohol oxidase

[Reaction]
* a secondary alcohol + O2 = a ketone + H2O2

[Reactions in KEGG]
* Secondary alcohol + Oxygen <=> Ketone + Hydrogen peroxide (R02277)

[Substrates]
* secondary alcohol; O2

[Products]
* ketone; H2O2

[Comment]
* Acts on secondary alcohols with five or more carbons, and polyvinyl alcohols with molecular mass over 300 Da. The Pseudomonas enzyme contains one atom of non-heme iron per molecule.

[History]
* EC 1.1.3.18 created 1981

[References]
* Morita M et al. Purification and properties of secondary alcohol oxidase from a strain of Pseudomonas. Agric Biol Chem 43:1225-1235 (1979)
* Sakai K et al. Separation of secondary alcohol oxidase and oxidized poly(vinyl alcohol) hydrolase by hydrophobic and dye-ligand chromatographies. Agric Biol Chem 47:153-155 (1983)
* Suzuki T. Purification and some properties of polyvinyl alcohol-degrading enzyme produced by Pseudomonas O-3. Agric Biol Chem 40:497-504 (1976)
* Suzuki T. Oxidation of secondary alcohols by polyvinyl alcohol-degrading enzyme produced by Pseudomonas O-3. Agric Biol Chem 42:1187-1194 (1977)
